Organism: Homo sapiens
Category: Metabolite Pathway / Metabolic

Summary:
Raltegravir is a drug that is not metabolized by the human body as determined by current research and biotransformer analysis. Raltegravir passes through the liver and is then excreted from the body mainly through the kidney.

Proteins:
Solute carrier organic anion transporter family member 1B1 (SLCO1B1, Q9Y6L6)

Compounds and other labels in the diagram:
Liver

References:
PMID 29126136, PMID 10358072, PMID 10601278, PMID 10644574

Pathway: Raltegravir Drug Metabolism (SMP0130846, PW132514)